Reaction: diphosphate (MNXM11) + NDP-hexose (MNXM741482) = Nucleoside triphosphate (MNXM729016) + alpha-D-Aldose 1-phosphate (MNXM733629)
Not balanced or not checked.
Compounds:
- diphosphate (MNXM11; chebi:33019), HO7P2, charge -3, SMILES [H]OP(=O)([O-])OP(=O)([O-])[O-]
- NDP-hexose (MNXM741482; keggC:C01600), C11H21O15P2*, charge 0, SMILES [*][C@@H]1O[C@H](COP(=O)(O)OP(=O)(O)OC2O[C@H](CO)C(O)C(O)C2O)[C@@H](O)[C@H]1O
- Nucleoside triphosphate (MNXM729016; keggC:C00201), C5H12O13P3*, charge 0, SMILES [*][C@@H]1O[C@H](COP(=O)(O)OP(=O)(O)OP(=O)(O)O)[C@@H](O)[C@H]1O
- alpha-D-Aldose 1-phosphate (MNXM733629; keggC:C00991)

The same reaction in each source database:
- KEGG: Nucleoside triphosphate + alpha-D-Aldose 1-phosphate <=> Diphosphate + NDP-hexose

Names: NTP:hexose-1-phosphate nucleotidyltransferase; nucleoside-triphosphate-aldose-1-phosphate nucleotidyltransferase
EC numbers: 2.7.7.28 (nucleoside-triphosphate-aldose-1-phosphate nucleotidyltransferase)
Source identifiers: KEGG R03149
MetaNetX MNXR148045
